Integration of energy metabolism

Organism: Homo sapiens
Source: Reactome R-HSA-163685; GO: regulation of generation of precursor metabolites and energy (GO:0043467)

Parent pathway: Metabolism
Child pathways:
- Glucagon signaling in metabolic regulation
- Insulin effects increased synthesis of Xylulose-5-Phosphate
- Regulation of insulin secretion
- PP2A-mediated dephosphorylation of key metabolic factors
- PKA-mediated phosphorylation of key metabolic factors
- AMPK inhibits chREBP transcriptional activation activity
- ChREBP activates metabolic gene expression

Many hormones that affect individual physiological processes including the regulation of appetite, absorption, transport, and oxidation of foodstuffs influence energy metabolism pathways. While insulin mediates the storage of excess nutrients, glucagon is involved in the mobilization of energy resources in response to low blood glucose levels, principally by stimulating hepatic glucose output. Small doses of glucagon are sufficient to induce significant glucose elevations. These hormone-driven regulatory pathways enable the body to sense and respond to changed amounts of nutrients in the blood and demands for energy.
Glucagon and Insulin act through various metabolites and enzymes that target specific steps in metabolic pathways for sugar and fatty acids. The processes responsible for the long-term control of fat synthesis and short-term control of glycolysis by key metabolic products and enzymes are annotated in this module as seven specific pathways:
Pathway 1. Regulation of insulin secretion.
Pathway 2. Glucagon signalling in metabolic pathways: In response to low blood glucose, pancreatic alpha-cells release glucagon. The binding of glucagon to its receptor results in increased cAMP synthesis, and Protein Kinase A (PKA) activation.
Pathway 3. PKA mediated phosphorylation:PKA phosphorylates key enzymes, e.g., 6-Phosphofructo-2-kinase /Fructose-2,6-bisphosphatase (PF2K-Pase) at serine 36, and regulatory proteins, e.g., Carbohydrate Response Element Binding Protein (ChREBP) at serine 196 and threonine 666.
In brief, the binding of insulin to its receptor leads to increased protein phosphatase activity and to hydrolysis of cAMP by cAMP phosphodiesterase. These events counteract the regulatory effects of glucagon.
Pathway 4: Insulin stimulates increased synthesis of Xylulose-5-phosphate (Xy-5-P). Activation of the insulin receptor results indirectly in increased Xy-5-P synthesis from Glyceraldehyde-3-phosphate and Fructose-6-phosphate. Xy-5-P, a metabolite of the pentose phosphate pathway, stimulates protein phosphatase PP2A.
Pathway 5: AMP Kinase (AMPK) mediated response to high AMP:ATP ratio: In response to diet with high fat content or low energy levels, the cytosolic AMP:ATP ratio is increased. AMP triggers a complicated cascade of events. In this module we have annotated only the phosphorylation of ChREBP by AMPK at serine 568, which inactivates this transcription factor.
Pathway 6: Dephosphorylation of key metabolic factors by PP2A: Xy-5-P activated PP2A efficiently dephosphorylates phosphorylated PF2K-Pase resulting in the higher output of F-2,6-P2 that enhances PFK activity in the glycolytic pathway. PP2A also dephosphorylates (and thus activates) cytosolic and nuclear ChREBP.
Pathway 7: Transcriptional activation of metabolic genes by ChREBP: Dephosphorylated ChREBP activates the transcription of genes involved in glucose metabolism such as pyruvate kinase, and lipogenic genes such as acetyl-CoA carboxylase, fatty acid synthetase, acyl CoA synthase and glycerol phosphate acyl transferase.
References, PMID: 12721358, 12684532, 15509864, 12626323

Genes (sub-pathways included) (114): 1133, 1135, 7386, 7387, 7638, 9724, ABCC8, ACACA, ACACB, ACLY, ACSL3, ACSL4, ADCY1, ADCY2, ADCY3, ADCY4, ADCY5, ADCY6, ADCY7, ADCY8, ADCY9, ADIPOQ, ADIPOR1, ADIPOR2, ADRA2A, ADRA2C, AGPAT1, AHCYL1, AKAP5, CACNA1A, CACNA1C, CACNA1D, CACNA1E, CACNA2D2, CACNB2, CACNB3, CD36, CHRM3, FASN, FFAR1, GCG, GCGR, GLP1R, GNA11, GNA14, GNA15, GNAI1, GNAI2, GNAQ, GNAS, GNB1, GNB2, GNB3, GNB4, GNB5, GNG10, GNG11, GNG12, GNG13, GNG2, GNG3, GNG4, GNG5, GNG7, GNG8, GNGT1, GNGT2, INS, IQGAP1, ITPR1, ITPR2, ITPR3, KCNB1, KCNC2, KCNG2, KCNJ11, KCNS3, MARCKS, MLX, MLXIPL, PFKFB1, PKLR, PLCB1, PLCB2, PLCB3, PPP2CA, PPP2CB, PPP2R1A, PPP2R1B, PPP2R5D, PRKAA2, PRKAB2, PRKACA, PRKACB, PRKACG, PRKAG2, PRKAR1A, PRKAR1B, PRKAR2A, PRKAR2B, PRKCA, RAP1A, RAPGEF3, RAPGEF4, SLC2A1, SLC2A2, SNAP25, STK11, STX1A, STXBP1, SYT5, TALDO1, TKT, VAMP2